A KEGG ortholog group

## Functional classification
  KEGG Orthology (KO) > Brite Hierarchies > Protein families: genetic information processing > Ribosome biogenesis
  KEGG Orthology (KO) > Brite Hierarchies > RNA family > Non-coding RNAs
  Ribosome biogenesis > Related small nucleolar RNAs > Box C/D snoRNAs > SnoRNAs involved in processing reactions
  Non-coding RNAs > Small non-coding RNA > Small nucleolar RNA

Name of this ortholog: small nucleolar RNA SNORD18
KEGG ortholog K14866
Symbol: SNORD18, U18, SNR18

## Genes in model organisms
  Homo sapiens (human): 124903590, 124906141, SNORD18A, SNORD18B, SNORD18C
  Mus musculus (house mouse): Gm22571, Gm22455, Gm23344
  Drosophila melanogaster (fruit fly): Dmel_CR34707, Dmel_CR34708
  Caenorhabditis elegans (nematode): F29G9.12
  Saccharomyces cerevisiae (budding yeast): SNR18
  Arabidopsis thaliana (thale cress): AT5G02305
  Rattus norvegicus (rat): Snord18b, Snord18c, Snord18a

## References
  Kiss-Laszlo Z et al. Site-specific ribose methylation of preribosomal RNA: a novel function for small nucleolar RNAs. Cell 85:1077-88 (1996) PMID:8674114
  Prislei S et al. Two different snoRNAs are encoded in introns of amphibian and human L1 ribosomal protein genes. Nucleic Acids Res 21:5824-30 (1993) PMID:7507233
